Pathway figure: PI3K/AKT/mTORC1 signaling pathway is involved in the pathogenesis of OA
Paper: Platelet-rich plasma in cartilage repair: biological mechanisms and clinical perspectives. Mingzhu Li, et al. Front Sports Act Living. 2026 Apr 29;8(NA). PMC13167981, F4
Possible Homo sapiens genes, matched automatically to the figure's text: ANGPT1, ANGPT2, ANGPT4, AREG, BDNF, CSF1, EFNA1, EFNA2, EFNA3, EFNA4, EFNA5, EGF, EREG, FGF1, FGF10, FGF16, FGF17, FGF18, FGF19, FGF2, FGF20, FGF21, FGF22, FGF23, FGF3, FGF4, FGF5, FGF6, FGF7, FGF8, FGF9, FLT3LG, HGF, IGF1, IGF2, INS, KITLG, NGF, NTF3, NTF4, PDGFA, PDGFB, PDGFC, PDGFD, PGF, TGFA, VEGFA, VEGFB, VEGFC, VEGFD, PIK3CA, PIK3CB, PIK3CD, PIK3CG, PIK3R3, PIK3R4, PIK3R5, PIK3R6, PIK3R1, PIK3R2, PTEN, AKT1, AKT2, AKT3

Caption: The PI3K/AKT/mTORC1 signaling pathway is involved in the pathogenesis of OA. The activation of the PI3K/AKT signaling pathway promotes the synthesis of the ECM and causes damage to the signal, which is involved in the progression of OA
